(4Z,7Z,10Z,13Z,16Z,19Z)-docosahexaenoyl-CoA + 1-hexadecanoyl-sn-glycero-3-phosphate = 1-hexadecanoyl-2-(4Z,7Z,10Z,13Z,16Z,19Z-docosahexaenoyl)-sn-glycero-3-phosphate + CoA
Rhea reaction RHEA:55300

Left side:
- (4Z,7Z,10Z,13Z,16Z,19Z)-docosahexaenoyl-CoA [(4Z,7Z,10Z,13Z,16Z,19Z)-docosahexaenoyl-CoA(4−)]: CHEBI:74298; formula C43H62N7O17P3S, charge -4; SMILES CC/C=C\C/C=C\C/C=C\C/C=C\C/C=C\C/C=C\CCC(=O)SCCNC(=O)CCNC(=O)[C@H](O)C(C)(C)COP(=O)([O-])OP(=O)([O-])OC[C@H]1O[C@@H](n2cnc3c(N)ncnc32)[C@H](O)[C@@H]1OP(=O)([O-])[O-]
- 1-hexadecanoyl-sn-glycero-3-phosphate [1-palmitoyl-sn-glycerol 3-phosphate(2−)]: CHEBI:57518; formula C19H37O7P, charge -2; SMILES CCCCCCCCCCCCCCCC(=O)OC[C@@H](O)COP(=O)([O-])[O-]
Right side:
- 1-hexadecanoyl-2-(4Z,7Z,10Z,13Z,16Z,19Z-docosahexaenoyl)-sn-glycero-3-phosphate [1-palmitoyl-2-[(4Z,7Z,10Z,13Z,16Z,19Z)-docosahexaenoyl]-sn-glycero-3-phosphate(2−)]: CHEBI:82928; formula C41H67O8P, charge -2; SMILES CC/C=C\C/C=C\C/C=C\C/C=C\C/C=C\C/C=C\CCC(=O)O[C@H](COC(=O)CCCCCCCCCCCCCCC)COP(=O)([O-])[O-]
- CoA [coenzyme A(4−)]: CHEBI:57287; formula C21H32N7O16P3S, charge -4; SMILES CC(C)(COP(=O)([O-])OP(=O)([O-])OC[C@H]1O[C@@H](n2cnc3c(N)ncnc32)[C@H](O)[C@@H]1OP(=O)([O-])[O-])[C@@H](O)C(=O)NCCC(=O)NCCS
Reaction SMILES (left to right): CC/C=C\C/C=C\C/C=C\C/C=C\C/C=C\C/C=C\CCC(=O)SCCNC(=O)CCNC(=O)[C@H](O)C(C)(C)COP(=O)([O-])OP(=O)([O-])OC[C@H]1O[C@@H](N2C=NC3=C2N=CN=C3N)[C@H](O)[C@@H]1OP(=O)([O-])[O-].CCCCCCCCCCCCCCCC(=O)OC[C@@H](O)COP(=O)([O-])[O-]>>CC/C=C\C/C=C\C/C=C\C/C=C\C/C=C\C/C=C\CCC(=O)O[C@H](COC(=O)CCCCCCCCCCCCCCC)COP(=O)([O-])[O-].CC(C)(COP(=O)([O-])OP(=O)([O-])OC[C@H]1O[C@@H](N2C=NC3=C2N=CN=C3N)[C@H](O)[C@@H]1OP(=O)([O-])[O-])[C@@H](O)C(=O)NCCC(=O)NCCS
Status: approved, chemically balanced.

Enzymes curated in Swiss-Prot (6 proteins, 6 organisms):
- Mus musculus (Mouse): Agpat4, 1-acyl-sn-glycerol-3-phosphate acyltransferase delta (Q8K4X7; physiological direction left-to-right; experimental; PMID:24333445)
- Bos taurus (Bovine): AGPAT4, 1-acyl-sn-glycerol-3-phosphate acyltransferase delta (Q5E9R2; physiological direction left-to-right; by similarity)
- Homo sapiens (Human): AGPAT4, 1-acyl-sn-glycerol-3-phosphate acyltransferase delta (Q9NRZ5; physiological direction left-to-right; by similarity)
- Macaca fascicularis (Crab-eating macaque) (Cynomolgus monkey): AGPAT4, 1-acyl-sn-glycerol-3-phosphate acyltransferase delta (Q4R581; physiological direction left-to-right; by similarity)
- Pongo abelii (Sumatran orangutan) (Pongo pygmaeus abelii): AGPAT4, 1-acyl-sn-glycerol-3-phosphate acyltransferase delta (Q5R757; physiological direction left-to-right; by similarity)
- Rattus norvegicus (Rat): Agpat4, 1-acyl-sn-glycerol-3-phosphate acyltransferase delta (Q924S1; physiological direction left-to-right; by similarity)

Literature: PMID:24333445
